# BirA - Deinococcus-Thermus

Organism: Deinococcus-Thermus
Source: RegPrecise 3
Regulator type: Transcription factor
Regulation mode: repressor
Genomes: Thermus thermophilus HB27 (2 genes); Thermus aquaticus Y51MC23 (1 genes)
Most common sites: ACGTCAACC-(15)-GGTTGACGA, TCGTAAACT-(15)-GGTTTACGA, CCGTCAACC-(15)-GGTTGACGA

Regulated gene orthologs, most conserved first:
- bioY (Substrate-specific component BioY of biotin ECF transporter): 2 of 2 genomes (TTC0548, TaqDRAFT_5371)
- bioB (Biotin synthase (EC 2.8.1.6)): 1 of 2 genomes (TTC0242)

Biological process: Biotin biosynthesis
Effector: Biotin
Regulator family: BirA
